One subsystem of ic_1306, a genome-scale metabolic model of Escherichia coli CFT073: 228 reactions and 180 genes (part 1 of 2).

- Apoprotein + CoA => Acyl carrier protein + H+ + Adenosine 3',5'-bisphosphate in the cytosol. Acyl-carrier protein synthase (EC 2.7.8.7), encoded by C_RS20195 or acpS [C_RS14650].
- Chorismate + L-Glutamine => 4-amino-4-deoxychorismate + L-Glutamate in the cytosol. 4-amino-4-deoxychorismate synthase (EC 2.6.1.85), encoded by C_RS19585 and pabB [C_RS10490].
- 4-amino-4-deoxychorismate => 4-Aminobenzoate + H+ + Pyruvate in the cytosol. 4-aminobenzoate synthase (EC 4.1.3.38), encoded by C_RS06410.
- 4-Aminobenzoate + 6-hydroxymethyl-dihydropterin pyrophosphate => Dihydropteroate + Diphosphate in the cytosol. Dihydropteroate synthase (EC 2.5.1.15), encoded by C_RS18660.
- ATP + Dihydropteroate + L-Glutamate => ADP + 7,8-Dihydrofolate + H+ + Phosphate in the cytosol. Dihydrofolate synthase (EC 6.3.2.12, 6.3.2.17), encoded by C_RS13560.
- 7,8-Dihydrofolate + H+ + NADPH <=> NADP+ + 5,6,7,8-Tetrahydrofolate in the cytosol. Dihydrofolate reductase (EC 1.5.1.3), encoded by C_RS09420 or folA [C_RS00270].
- Glyceraldehyde 3-phosphate + H+ + Pyruvate => CO2 + 1-deoxy-D-xylulose 5-phosphate in the cytosol. 1-deoxy-D-xylulose 5-phosphate synthase (EC 2.2.1.7), encoded by C_RS02450.
- 1-deoxy-D-xylulose 5-phosphate + H+ + NADPH => 2-C-methyl-D-erythritol 4-phosphate + NADP+ in the cytosol. 1-deoxy-D-xylulose reductoisomerase (EC 1.1.1.267), encoded by dxr.
- 2-C-methyl-D-erythritol 4-phosphate + CTP + H+ => 4-(cytidine 5'-diphospho)-2-C-methyl-D-erythritol + Diphosphate in the cytosol. 2-C-methyl-D-erythritol 4-phosphate cytidylyltransferase (EC 2.7.7.60), encoded by C_RS15740.
- 4-(cytidine 5'-diphospho)-2-C-methyl-D-erythritol + ATP => 2-phospho-4-(cytidine 5'-diphospho)-2-C-methyl-D-erythritol + ADP + H+ in the cytosol. 4-(cytidine 5'-diphospho)-2-C-methyl-D-erythritol kinase (EC 2.7.1.148), encoded by C_RS07780.
- 2-phospho-4-(cytidine 5'-diphospho)-2-C-methyl-D-erythritol => 2-C-methyl-D-erythritol 2,4-cyclodiphosphate + CMP in the cytosol. 2-C-methyl-D-erythritol 2,4-cyclodiphosphate synthase (EC 4.6.1.12), encoded by C_RS15735.
- 2-C-methyl-D-erythritol 2,4-cyclodiphosphate + 2 Flavodoxin reduced + H+ => 2 Flavodoxin semi oxidized + 1-hydroxy-2-methyl-2-(E)-butenyl 4-diphosphate + H2O in the cytosol. 2C-methyl-D-erythritol 2,4 cyclodiphosphate dehydratase, encoded by (C_RS16510 and C_RS14430) or (C_RS03625 and C_RS14430).
- 1-hydroxy-2-methyl-2-(E)-butenyl 4-diphosphate + H+ + NADH => Dimethylallyl diphosphate + H2O + NAD+ in the cytosol. 1-hydroxy-2-methyl-2-(E)-butenyl 4-diphosphate reductase (dmpp) (EC 1.17.1.2), encoded by C_RS00150.
- Dimethylallyl diphosphate + Isopentenyl diphosphate => Geranyl diphosphate + Diphosphate in the cytosol. Dimethylallyltranstransferase (EC 2.5.1.1), encoded by C_RS02455.
- Geranyl diphosphate + Isopentenyl diphosphate => Farnesyl diphosphate + Diphosphate in the cytosol. Geranyltranstransferase (EC 2.5.1.10), encoded by C_RS02455.
- Farnesyl diphosphate + H2O + Protoheme => Heme O + Diphosphate in the cytosol. Heme O synthase (EC 2.5.1.-), encoded by C_RS02490.
- Farnesyl diphosphate + 5 Isopentenyl diphosphate => All-trans-Octaprenyl diphosphate + 5 Diphosphate in the cytosol. Octaprenyl pyrophosphate synthase (EC 2.5.1.90), encoded by C_RS18710.
- 1,4-Dihydroxy-2-naphthoate + H+ + All-trans-Octaprenyl diphosphate => 2-Demethylmenaquinol 8 + CO2 + Diphosphate in the cytosol. 1,4-dihydroxy-2-naphthoate octaprenyltransferase (EC 2.5.1.74), encoded by C_RS23075.
- 2-Demethylmenaquinol 8 + S-Adenosyl-L-methionine => S-Adenosyl-L-homocysteine + H+ + Menaquinol 8 in the cytosol. S-adenosylmethione:2-demthylmenaquinole methyltransferase (menaquinone 8) (EC 2.1.1.163), encoded by C_RS22585.
- 4-Hydroxybenzoate + All-trans-Octaprenyl diphosphate => 3-Octaprenyl-4-hydroxybenzoate + Diphosphate in the cytosol. Hydroxybenzoate octaprenyltransferase (EC 2.5.1.39), encoded by C_RS23730.
- 3-Octaprenyl-4-hydroxybenzoate + H+ => 2-Octaprenylphenol + CO2 in the cytosol. Octaprenyl-hydroxybenzoate decarboxylase (EC 4.1.1.98), encoded by C_RS22625 and C_RS13540.
- 2-Octaprenylphenol + 2 ATP + 3 H2O + NAD+ => 2-Octaprenyl-6-hydroxyphenol + 2 ADP + 3 H+ + NADH + 2 Phosphate in the cytosol. 2-Octaprenylphenol hydroxylase (anaerobic), no gene assigned.
- 2-Octaprenyl-6-hydroxyphenol + S-Adenosyl-L-methionine => 2-Octaprenyl-6-methoxyphenol + S-Adenosyl-L-homocysteine + H+ in the cytosol. 2-octaprenyl-6-hydroxyphenol methylase (EC 2.1.1.222), encoded by C_RS13160.
- 2-Octaprenyl-6-methoxyphenol + 2 ATP + 3 H2O + NAD+ => 2-Octaprenyl-6-methoxy-1,4-benzoquinol + 2 ADP + 3 H+ + NADH + 2 Phosphate in the cytosol. 2-octaprenyl-6-methoxyphenol hydroxylase (anaerobic), no gene assigned.
- 2-Octaprenyl-6-methoxy-1,4-benzoquinol + S-Adenosyl-L-methionine => 2-Octaprenyl-3-methyl-6-methoxy- 1,4-benzoquinol + S-Adenosyl-L-homocysteine + H+ in the cytosol. 2-Octaprenyl-6-methoxy-benzoquinol methylase (EC 2.1.1.201), encoded by C_RS22585.
- 2-Octaprenyl-3-methyl-6-methoxy- 1,4-benzoquinol + 2 ATP + 3 H2O + NAD+ => 2-Octaprenyl-3-methyl-5-hydroxy-6-methoxy-1,4-benzoquinol + 2 ADP + 3 H+ + NADH + 2 Phosphate in the cytosol. 2-Octaprenyl-3-methyl-6-methoxy-1,4-benzoquinol hydroxylase (anaerobic), no gene assigned.
- 2-Octaprenyl-3-methyl-5-hydroxy-6-methoxy-1,4-benzoquinol + S-Adenosyl-L-methionine => S-Adenosyl-L-homocysteine + H+ + Ubiquinol-8 in the cytosol. 3-Dimethylubiquinonol 3-methyltransferase (EC 2.1.1.64), encoded by C_RS13160.
- 2-Octaprenyl-3-methyl-6-methoxy- 1,4-benzoquinol + 0.5 O2 => 2-Octaprenyl-3-methyl-5-hydroxy-6-methoxy-1,4-benzoquinol in the cytosol. 2-Octaprenyl-3-methyl-6-methoxy-1,4-benzoquinol hydroxylase, encoded by ubiF [C_RS03475].
- 2-Octaprenyl-6-methoxyphenol + 0.5 O2 => 2-Octaprenyl-6-methoxy-1,4-benzoquinol in the cytosol. 2-octaprenyl-6-methoxyphenol hydroxylase, encoded by C_RS16565.
- 2-Octaprenylphenol + 0.5 O2 => 2-Octaprenyl-6-hydroxyphenol in the cytosol. 2-Octaprenylphenol hydroxylase, encoded by ubiB [C_RS22595].
- Farnesyl diphosphate + 8 Isopentenyl diphosphate => 8 Diphosphate + Undecaprenyl diphosphate in the cytosol. Undecaprenyl diphosphate synthase (EC 2.5.1.31), encoded by C_RS00970.
- Isopentenyl diphosphate <=> Dimethylallyl diphosphate in the cytosol. Isopentenyl-diphosphate D-isomerase (EC 5.3.3.2), encoded by C_RS16475.
- 1-hydroxy-2-methyl-2-(E)-butenyl 4-diphosphate + H+ + NADH => H2O + Isopentenyl diphosphate + NAD+ in the cytosol. 1-hydroxy-2-methyl-2-(E)-butenyl 4-diphosphate reductase (ipdp) (EC 1.17.1.2), encoded by C_RS00150.
- 2-C-methyl-D-erythritol 2,4-cyclodiphosphate + NADH => 1-hydroxy-2-methyl-2-(E)-butenyl 4-diphosphate + H2O + NAD+ in the cytosol. 2C-methyl-D-erythritol 2,4 cyclodiphosphate dehydratase, encoded by C_RS14430.
- 1-deoxy-D-xylulose 5-phosphate + NAD+ + O-Phospho-4-hydroxy-L-threonine => CO2 + 2 H2O + H+ + NADH + Pyridoxine 5'-phosphate + Phosphate in the cytosol. Pyridoxine 5'-phosphate synthase, encoded by C_RS00300 and C_RS14655.
- NAD+ + Pyridoxine 5'-phosphate => H+ + NADH + Pyridoxal 5'-phosphate in the cytosol. Pyridoxine 5'-phosphate oxidase (anaerboic, no gene assigned.
- D-Alanine + Pyridoxal 5'-phosphate => Pyridoxamine 5'-phosphate + Pyruvate in the cytosol. D-alanine transaminase, encoded by C_RS14580 or C_RS04750.
- H2O + Pyridoxamine 5'-phosphate => Phosphate + Pyridoxamine in the cytosol. Hypothetical enyme (EC 3.1.3.74), no gene assigned.
- ATP + Pyridoxamine => ADP + H+ + Pyridoxamine 5'-phosphate in the cytosol. Pyridoxamine kinase (EC 2.7.1.35), encoded by pdxK [C_RS14030].
- H2O + O2 + Pyridoxamine 5'-phosphate => Hydrogen peroxide + Ammonium + Pyridoxal 5'-phosphate in the cytosol. Pyridoxamine 5'-phosphate oxidase (EC 1.4.3.5), encoded by C_RS09590.
- L-Alanine + Pyridoxal 5'-phosphate => Pyridoxamine 5'-phosphate + Pyruvate in the cytosol. Alanine transaminase, encoded by C_RS04750 or C_RS14580.
- H2O + Pyridoxal 5'-phosphate => Phosphate + Pyridoxal in the cytosol. Pyridoxal 5-phosphate phosphatase (EC 3.1.3.74), encoded by C_RS02585 or C_RS22435 or C_RS03995.
- ATP + Pyridoxal => ADP + H+ + Pyridoxal 5'-phosphate in the cytosol. Pyridoxal kinase (EC 2.7.1.35), encoded by C_RS09580 or pdxK [C_RS14030].
- O2 + Pyridoxine 5'-phosphate => Hydrogen peroxide + Pyridoxal 5'-phosphate in the cytosol. Pyridoxine 5'-phosphate oxidase (EC 1.4.3.5), encoded by C_RS09590.
- H2O + Pyridoxine 5'-phosphate => Phosphate + Pyridoxine in the cytosol. Pyridoxine 5-phosphate phosphatase (EC 3.1.3.74), encoded by C_RS03995.
- ATP + Pyridoxine => ADP + H+ + Pyridoxine 5'-phosphate in the cytosol. Pyridoxine kinase (EC 2.7.1.35), encoded by pdxK [C_RS14030].
- ATP + Dehydroglycine + 1-deoxy-D-xylulose 5-phosphate + H+ + IscS with bound sulfur + NADPH => 4-Methyl-5-(2-phosphoethyl)-thiazole + AMP + CO2 + 2 H2O + IscS sulfur acceptor protein + NADP+ + Diphosphate in the cytosol. Thiazole phosphate synthesis, encoded by C_RS14505 and C_RS23430 and C_RS23415 and C_RS02465 and C_RS23425.
- 2-Methyl-4-amino-5-hydroxymethylpyrimidine diphosphate + 4-Methyl-5-(2-phosphoethyl)-thiazole + H+ => Diphosphate + Thiamin monophosphate in the cytosol. Thiamine-phosphate diphosphorylase (EC 2.5.1.3), encoded by C_RS23435.
- ATP + Thiamin monophosphate => ADP + Thiamine diphosphate in the cytosol. Thiamine-phosphate kinase (EC 2.7.4.16), encoded by C_RS02435.
- H2O + Thiamine diphosphate => H+ + Phosphate + Thiamin monophosphate in the cytosol. Thiamin pyrophosphatase (EC 3.6.1.-, 3.6.1.15), encoded by C_RS07060.
- ADP + H+ + Thiamine diphosphate => Adenosine thiamine triphosphate + Phosphate in the cytosol. ThDP adenylyl transferase (EC 2.7.7), no gene assigned.
- L-Cysteine + IscS sulfur acceptor protein => L-Alanine + IscS with bound sulfur in the cytosol. ISC Cysteine desulfuration, encoded by C_RS14505.
- L-Alanine + Pimeloyl-[acyl-carrier protein] => 8-Amino-7-oxononanoate + Acyl carrier protein + CO2 in the cytosol. 8-amino-7-oxononanoate synthase (EC 2.3.1.47), encoded by C_RS04050.
- 8-Amino-7-oxononanoate + S-Adenosyl-L-methionine <=> S-Adenosyl-4-methylthio-2-oxobutanoate + 7,8-Diaminononanoate in the cytosol. Adenosylmethionine-8-amino-7-oxononanoate transaminase (EC 2.6.1.62), encoded by C_RS04040.
- ATP + CO2 + 7,8-Diaminononanoate => ADP + Dethiobiotin + 3 H+ + Phosphate in the cytosol. Dethiobiotin synthase (EC 6.3.3.3), encoded by C_RS04060.
- [2Fe-2S] iron-sulfur cluster + S-Adenosyl-L-methionine + Dethiobiotin => [2Fe-1S] desulfurated iron-sulfur cluster + Biotin + 5'-Deoxyadenosine + H+ + L-Methionine in the cytosol. Biotin synthase, encoded by C_RS04045.
- [2Fe-1S] desulfurated iron-sulfur cluster + IscS with bound sulfur + IscU scaffold protein => 4 H+ + IscS sulfur acceptor protein + IscU with bound [2Fe-2S] cluster in the cytosol. ISC [2Fe-2S] regeneration, encoded by C_RS14505 and C_RS14500.
- FADH2 + 2 Fe2+ + 2 IscS with bound sulfur + IscU with bound [2Fe-2S] cluster => FAD + 6 H+ + 2 IscS sulfur acceptor protein + IscU with two bound [2Fe-2S] clusters in the cytosol. ISC [2Fe-2S] Synthesis II, encoded by C_RS22325 and C_RS14505 and C_RS14500.
- FADH2 + 2 H+ + IscU with two bound [2Fe-2S] clusters => FAD + IscU with bound [4Fe-4S] cluster in the cytosol. ISC [4Fe-4S] Reduction, encoded by C_RS14500.
- 4 H+ + IscU with bound [4Fe-4S] cluster => [4Fe-4S] iron-sulfur cluster + IscU scaffold protein in the cytosol. ISC [4Fe-4S] Transfer, encoded by C_RS14495 and C_RS14500.
- 2 [4Fe-4S] iron-sulfur cluster + Hydrogen peroxide + 2 H+ => 2 [3Fe-4S] damaged iron-sulfur cluster + 2 Iron (Fe3+) + 2 H2O in the cytosol. Iron-sulfur cluster damage (peroxide, spontaneous), spontaneous (no gene).
- [3Fe-4S] damaged iron-sulfur cluster + Fe2+ => [4Fe-4S] iron-sulfur cluster in the cytosol. Iron-sulfur cluster repair, encoded by C_RS25065.
- 2 [4Fe-4S] iron-sulfur cluster + 2 H+ + 2 Nitric oxide => 2 [3Fe-4S] damaged iron-sulfur cluster + 2 Iron (Fe3+) + H2O + Nitrous oxide in the cytosol. Iron-sulfur cluster damage (nitrous oxide, spontaneous), spontaneous (no gene).
- FADH2 + 2 Iron (Fe3+) => FAD + 2 Fe2+ + 2 H+ in the cytosol. Fe(III) reduction, encoded by C_RS22630.
- Fe2+ + Protoporphyrin => 2 H+ + Protoheme in the cytosol. Ferrochelatase (EC 4.99.1.1), encoded by C_RS02735.
- FADH2 + 2 Fe2+ + 2 IscS with bound sulfur + IscU scaffold protein => FAD + 6 H+ + 2 IscS sulfur acceptor protein + IscU with bound [2Fe-2S] cluster in the cytosol. ISC [2Fe-2S] Synthesis, encoded by C_RS22325 and C_RS14505 and C_RS14500.
- 4 H+ + IscU with bound [2Fe-2S] cluster => [2Fe-2S] iron-sulfur cluster + IscU scaffold protein in the cytosol. ISC [2Fe-2S] Transfer, encoded by C_RS14495 and C_RS14500.
- ATP + FADH2 + 2 Fe2+ + H2O + SufBCD scaffold complex + 2 SufSE with bound sulfur => ADP + FAD + 7 H+ + Phosphate + SufBCD with bound [2Fe-2S] cluster + 2 SufSE sulfur acceptor complex in the cytosol. SUF [2Fe-2S] Synthesis, encoded by C_RS22325 and C_RS09820 and C_RS09815 and C_RS09810 and C_RS09800 and C_RS09805.
- 4 H+ + SufBCD with bound [2Fe-2S] cluster => [2Fe-2S] iron-sulfur cluster + SufBCD scaffold complex in the cytosol. SUF [2Fe-2S] Transfer, encoded by C_RS09825 and C_RS09820 and C_RS09815 and C_RS09810.
- [2Fe-1S] desulfurated iron-sulfur cluster + ATP + H2O + SufBCD scaffold complex + SufSE with bound sulfur => ADP + 5 H+ + Phosphate + SufBCD with bound [2Fe-2S] cluster + SufSE sulfur acceptor complex in the cytosol. SUF [2Fe-2S] regeneration, encoded by C_RS09820 and C_RS09815 and C_RS09810 and C_RS09800 and C_RS09805.
- ATP + FADH2 + 2 Fe2+ + H2O + SufBCD with bound [2Fe-2S] cluster + 2 SufSE with bound sulfur => ADP + FAD + 7 H+ + Phosphate + SufBCD with two bound [2Fe-2S] clusters + 2 SufSE sulfur acceptor complex in the cytosol. SUF [2Fe-2S] Synthesis II, encoded by C_RS22325 and C_RS09820 and C_RS09815 and C_RS09810 and C_RS09800 and C_RS09805.
- FADH2 + 2 H+ + SufBCD with two bound [2Fe-2S] clusters => FAD + SufBCD with bound [4Fe-4S] cluster in the cytosol. SUF [4Fe-4S] Reduction, encoded by C_RS09820 and C_RS09815 and C_RS09810.
- 4 H+ + SufBCD with bound [4Fe-4S] cluster => [4Fe-4S] iron-sulfur cluster + SufBCD scaffold complex in the cytosol. SUF [4Fe-4S] Transfer, encoded by C_RS09825 and C_RS09820 and C_RS09815 and C_RS09810.
- [4Fe-4S] iron-sulfur cluster + 2 S-Adenosyl-L-methionine + H+ + NAD+ + Octanoate (protein bound) => [2Fe-2S] iron-sulfur cluster + 2 5'-Deoxyadenosine + 2 Fe2+ + Lipoate (protein bound) + 2 L-Methionine + NADH in the cytosol. Lipoate synthase, encoded by C_RS03335.
- 5'-Deoxyadenosine + H2O => 5'-deoxyribose + Adenine in the cytosol. 5'-deoxyadenosine nuclosidase, encoded by C_RS00900.
- Fe2+ + Sirohydrochlorin => 3 H+ + Siroheme in the cytosol. Sirohydrochlorin ferrochelatase (EC 4.99.1.4), encoded by C_RS19625.
- L-Cysteine + SufSE sulfur acceptor complex => L-Alanine + SufSE with bound sulfur in the cytosol. SUF Cysteine desulfuration, encoded by C_RS09800 and C_RS09805.
- IscS with bound sulfur + MoaD Protein with bound AMP + NADH => AMP + IscS sulfur acceptor protein + MoaD Protein with thiocarboxylate + NAD+ in the cytosol. MoaD sulfuration (nadh, assumed), encoded by C_RS14505 and moaD [C_RS04095].
- Cyclic pyranopterin monophosphate + Copper + 2 MoaD Protein with thiocarboxylate => 5 H+ + 2 MoaD Protein with carboxylate + Molybdopterin in the cytosol. Molybdopterin synthase, encoded by moaD [C_RS04095] and moaE [C_RS04100].
- ATP + H+ + MoaD Protein with carboxylate => MoaD Protein with bound AMP + Diphosphate in the cytosol. Molybdopterin synthase sulfurylase, encoded by C_RS04305.
- ATP + H+ + Molybdopterin => Adenylated molybdopterin + Diphosphate in the cytosol. Molybdopterin adenylyltransferase (EC 2.7.7.75), encoded by C_RS00055.
- Adenylated molybdopterin + Tungsten binding cofactor => AMP + Tungsten bispterin cofactor + Copper in the cytosol. Tungsten bispterin cofactor synthase, encoded by C_RS04310.
- Tungsten bispterin cofactor + GTP + H+ => Tungsten bispterin cofactor mono-guanine dinucleotide + Diphosphate in the cytosol. Tungsten bispterin guanine dinucleotide synthase (single GDP), encoded by mobA [C_RS22695] or (mobA [C_RS22695] and C_RS22690).
- Tungsten bispterin cofactor mono-guanine dinucleotide + GTP + H+ => Tungsten bispterin cofactor guanine dinucleotide + Diphosphate in the cytosol. Tungsten bispterin guanine dinucleotide synthase, encoded by mobA [C_RS22695] or (mobA [C_RS22695] and C_RS22690).
- Molybdenum cofactor + Adenylated molybdopterin => AMP + Bis-molybdenum cofactor + Copper in the cytosol. Bis-molybdenum cofactor synthase, encoded by C_RS04310.
- Bis-molybdenum cofactor + GTP + H+ => Bis-molybdopterin mono-guanine dinucleotide + Diphosphate in the cytosol. Bis-molybdopterin guanine dinucleotide synthase (single GDP), encoded by mobA [C_RS22695] or (mobA [C_RS22695] and C_RS22690).
- Bis-molybdopterin mono-guanine dinucleotide + GTP + H+ => Bis-molybdopterin guanine dinucleotide + Diphosphate in the cytosol. Bis-molybdopterin guanine dinucleotide synthase, encoded by mobA [C_RS22695] or (mobA [C_RS22695] and C_RS22690).
- 2 H+ + Molybdate + Adenylated molybdopterin => AMP + Copper + H2O + Molybdenum cofactor in the cytosol. Molybdenum cofactor synthase, encoded by C_RS04310.
- GTP + H+ + Molybdenum cofactor => Molybdopterin guanine dinucleotide + Diphosphate in the cytosol. Molybdopterin guanine dinucleotide synthase, encoded by mobA [C_RS22695] or (mobA [C_RS22695] and C_RS22690).
- CTP + H+ + Molybdenum cofactor => Molybdopterin cytosine dinucleotide + Diphosphate in the cytosol. Molybdopterin cytidine dinucleotide synthase, encoded by C_RS16410.
- 2 H+ + Adenylated molybdopterin + Tungstate => AMP + Copper + H2O + Tungsten binding cofactor in the cytosol. Tungsten pterin cofactor synthase, encoded by C_RS04310.
- ATP + L-Cysteine + 1-deoxy-D-xylulose 5-phosphate + L-Tyrosine => 4-Hydroxy-benzyl alcohol + 4-Methyl-5-(2-phosphoethyl)-thiazole + L-Alanine + AMP + CO2 + H2O + H+ + Diphosphate in the cytosol. Thiazole phosphate synthesis, encoded by C_RS14505 and C_RS23430 and (C_RS23415 and C_RS23420) and C_RS02465 and C_RS23425.
- ATP + L-Cysteine + L-Glutamate => ADP + Gamma-L-Glutamyl-L-cysteine + H+ + Phosphate in the cytosol. Gamma-glutamylcysteine synthetase (EC 6.3.2.2), encoded by C_RS15410.
- ATP + Gamma-L-Glutamyl-L-cysteine + Glycine => ADP + Reduced glutathione + H+ + Phosphate in the cytosol. Glutathione synthetase (EC 6.3.2.3), encoded by C_RS16775.
- Formaldehyde + Reduced glutathione <=> Hydroxymethylglutathione in the cytosol. Formaldehyde glutathione ligase (spontaneous) (EC 4.4.1.22), spontaneous (no gene).
- Hydroxymethylglutathione + NAD+ <=> S-Formylglutathione + H+ + NADH in the cytosol. Formaldehyde dehydrogenase (EC 1.1.1.284), encoded by C_RS02160.
- S-Formylglutathione + H2O => Formate + Reduced glutathione + H+ in the cytosol. S-Formylglutathione hydralase (EC 3.1.2.12), encoded by C_RS12750 or C_RS02155.
- Oxidized glutathione + H+ + NADPH <=> 2 Reduced glutathione + NADP+ in the cytosol. Glutathione oxidoreductase (EC 1.8.1.7), encoded by C_RS20325.
- ATP + L-Glutamate + TRNA (Glu) => AMP + L-Glutamyl-tRNA(Glu) + Diphosphate in the cytosol. Glutamyl-tRNA synthetase (EC 6.1.1.17, 6.1.1.24), encoded by C_RS13930.
- L-Glutamyl-tRNA(Glu) + H+ + NADPH => L-Glutamate 1-semialdehyde + NADP+ + TRNA (Glu) in the cytosol. Glutamyl-tRNA reductase (EC 1.2.1.70), encoded by C_RS07790.
- L-Glutamate 1-semialdehyde <=> 5-Amino-4-oxopentanoate in the cytosol. Glutamate-1-semialdehyde aminotransferase (EC 5.4.3.8), encoded by C_RS00875.
- 2 5-Amino-4-oxopentanoate => 2 H2O + H+ + Porphobilinogen in the cytosol. Porphobilinogen synthase (EC 4.2.1.24), encoded by C_RS02210.
- H2O + 4 Porphobilinogen => Hydroxymethylbilane + 4 Ammonium in the cytosol. Hydroxymethylbilane synthase (EC 2.5.1.61, 4.3.1.8), encoded by C_RS22315.
- Hydroxymethylbilane => H2O + Uroporphyrinogen III in the cytosol. Uroporphyrinogen-III synthase (EC 4.2.1.75), encoded by C_RS22310.
- 4 H+ + Uroporphyrinogen III => 4 CO2 + Coproporphyrinogen III in the cytosol. Uroporphyrinogen decarboxylase (uroporphyrinogen III) (EC 4.1.1.37), encoded by C_RS23455.
- Coproporphyrinogen III + 2 H+ + O2 => 2 CO2 + 2 H2O + Protoporphyrinogen IX in the cytosol. Coproporphyrinogen oxidase (O2 required) (EC 1.3.3.3), encoded by C_RS14105.
- 3 Fumarate + Protoporphyrinogen IX => Protoporphyrin + 3 Succinate in the cytosol. Protoporphyrinogen oxidase (anaerobic) (EC 1.3.3.4), encoded by hemG [C_RS22660].
- 1.5 O2 + Protoporphyrinogen IX => 3 H2O + Protoporphyrin in the cytosol. Protoporphyrinogen oxidase (aerobic) (EC 1.3.3.4), encoded by hemG [C_RS22660].

Subsystem: Cofactor and Prosthetic Group Biosynthesis